Caption: The metabolic pathways and mechanism of acetic acid resistance recorded in AAB. a The ethanol oxidation respiratory chain pathway; b The tricarboxylic acid (TCA) cycle pathway; c The heat stress proteins (HSPs); d A putative schematic representation of quorum sensing (QS) regulating modules in the cell membrane of Gluconacetobacter intermedius; e The ATP-binding cassette (ABC) transporter; f The proton motive force-driven efflux pumps. ADH, Alcohol dehydrogenase; ALDH, Acetaldehyde dehydrogenase; UQ, Ubiquinone; TO, Terminal oxidase; PDB, Pyruvate decarboxylase; PDH, Pyruvate dehydrogenase; CS, Citrate synthase; CA, Cis aconitase; ICDH, Isocitrate dehydrogenase; KDH, Ketoglutarate dehydrogenase; SUCS, Succinyl CoA synthase; SDH, Succinate dehydrogenase; FS, Fumarate synthase; MDH, Malate dehydrogenase; EMP, Glycolytic pathway; HMS, Hexose monophosphate shunt
Paper: Classification of acetic acid bacteria and their acid resistant mechanism. Xiaoman Qiu, et al. AMB Express. 2021;11:29. PMC7889782, F1
Pathway figure: Metabolic pathways and mechanism of acetic acid resistance recorded in AAB
